Curated chemical-gene interactions, Comparative Toxicogenomics Database (part 22 of 110)
Organism: Homo sapiens

- [NOG protein co-treated with Phenylmercuric Acetate co-treated with the compound co-treated with 4-(5-benzo(1,3)dioxol-5-yl-4-pyridin-2-yl-1H-imidazol-2-yl)benzamide] results in decreased expression of CTNNA2 mRNA (PMID 27188386)
- [NOG protein co-treated with Phenylmercuric Acetate co-treated with the compound co-treated with 4-(5-benzo(1,3)dioxol-5-yl-4-pyridin-2-yl-1H-imidazol-2-yl)benzamide] results in increased expression of CTNNB1 mRNA (PMID 27188386)
- [NOG protein co-treated with trichostatin A co-treated with the compound co-treated with 4-(5-benzo(1,3)dioxol-5-yl-4-pyridin-2-yl-1H-imidazol-2-yl)benzamide] results in increased expression of CTNNB1 mRNA (PMID 27188386)
- [NOG protein co-treated with Valproic Acid co-treated with the compound co-treated with 4-(5-benzo(1,3)dioxol-5-yl-4-pyridin-2-yl-1H-imidazol-2-yl)benzamide] results in increased expression of CTNNB1 mRNA (PMID 27188386)
- [NOG protein co-treated with entinostat co-treated with the compound co-treated with 4-(5-benzo(1,3)dioxol-5-yl-4-pyridin-2-yl-1H-imidazol-2-yl)benzamide] results in decreased expression of CTNNBIP1 mRNA (PMID 27188386)
- [NOG protein co-treated with Phenylmercuric Acetate co-treated with the compound co-treated with 4-(5-benzo(1,3)dioxol-5-yl-4-pyridin-2-yl-1H-imidazol-2-yl)benzamide] results in decreased expression of CTNNBIP1 mRNA (PMID 27188386)
- [NOG protein co-treated with entinostat co-treated with the compound co-treated with 4-(5-benzo(1,3)dioxol-5-yl-4-pyridin-2-yl-1H-imidazol-2-yl)benzamide] results in decreased expression of CTNND2 mRNA (PMID 27188386)
- [NOG protein co-treated with mercuric bromide co-treated with the compound co-treated with 4-(5-benzo(1,3)dioxol-5-yl-4-pyridin-2-yl-1H-imidazol-2-yl)benzamide] results in decreased expression of CTNND2 mRNA (PMID 27188386)
- [NOG protein co-treated with Panobinostat co-treated with the compound co-treated with 4-(5-benzo(1,3)dioxol-5-yl-4-pyridin-2-yl-1H-imidazol-2-yl)benzamide] results in decreased expression of CTNND2 mRNA (PMID 27188386)
- [NOG protein co-treated with p-Chloromercuribenzoic Acid co-treated with the compound co-treated with 4-(5-benzo(1,3)dioxol-5-yl-4-pyridin-2-yl-1H-imidazol-2-yl)benzamide] results in decreased expression of CTNND2 mRNA (PMID 27188386)
- [NOG protein co-treated with Phenylmercuric Acetate co-treated with the compound co-treated with 4-(5-benzo(1,3)dioxol-5-yl-4-pyridin-2-yl-1H-imidazol-2-yl)benzamide] results in decreased expression of CTNND2 mRNA (PMID 27188386)
- [NOG protein co-treated with trichostatin A co-treated with the compound co-treated with 4-(5-benzo(1,3)dioxol-5-yl-4-pyridin-2-yl-1H-imidazol-2-yl)benzamide] results in decreased expression of CTNND2 mRNA (PMID 27188386)
- [NOG protein co-treated with Valproic Acid co-treated with the compound co-treated with 4-(5-benzo(1,3)dioxol-5-yl-4-pyridin-2-yl-1H-imidazol-2-yl)benzamide] results in decreased expression of CTNND2 mRNA (PMID 27188386)
- [NOG protein co-treated with Vorinostat co-treated with the compound co-treated with 4-(5-benzo(1,3)dioxol-5-yl-4-pyridin-2-yl-1H-imidazol-2-yl)benzamide] results in decreased expression of CTNND2 mRNA (PMID 27188386)
- [NOG protein co-treated with trichostatin A co-treated with the compound co-treated with 4-(5-benzo(1,3)dioxol-5-yl-4-pyridin-2-yl-1H-imidazol-2-yl)benzamide] results in decreased expression of CTPS2 mRNA (PMID 27188386)
- [NOG protein co-treated with Valproic Acid co-treated with the compound co-treated with 4-(5-benzo(1,3)dioxol-5-yl-4-pyridin-2-yl-1H-imidazol-2-yl)benzamide] results in decreased expression of CTPS2 mRNA (PMID 27188386)
- [NOG protein co-treated with Phenylmercuric Acetate co-treated with the compound co-treated with 4-(5-benzo(1,3)dioxol-5-yl-4-pyridin-2-yl-1H-imidazol-2-yl)benzamide] results in increased expression of CTSB mRNA (PMID 27188386)
- [NOG protein co-treated with entinostat co-treated with the compound co-treated with 4-(5-benzo(1,3)dioxol-5-yl-4-pyridin-2-yl-1H-imidazol-2-yl)benzamide] results in increased expression of CTSC mRNA (PMID 27188386)
- [NOG protein co-treated with methylmercuric chloride co-treated with the compound co-treated with 4-(5-benzo(1,3)dioxol-5-yl-4-pyridin-2-yl-1H-imidazol-2-yl)benzamide] results in increased expression of CTSC mRNA (PMID 27188386)
- [NOG protein co-treated with Phenylmercuric Acetate co-treated with the compound co-treated with 4-(5-benzo(1,3)dioxol-5-yl-4-pyridin-2-yl-1H-imidazol-2-yl)benzamide] results in increased expression of CTSC mRNA (PMID 27188386)
- [NOG protein co-treated with trichostatin A co-treated with the compound co-treated with 4-(5-benzo(1,3)dioxol-5-yl-4-pyridin-2-yl-1H-imidazol-2-yl)benzamide] results in increased expression of CTSC mRNA (PMID 27188386)
- [NOG protein co-treated with Valproic Acid co-treated with the compound co-treated with 4-(5-benzo(1,3)dioxol-5-yl-4-pyridin-2-yl-1H-imidazol-2-yl)benzamide] results in increased expression of CTSC mRNA (PMID 27188386)
- [NOG protein co-treated with Vorinostat co-treated with the compound co-treated with 4-(5-benzo(1,3)dioxol-5-yl-4-pyridin-2-yl-1H-imidazol-2-yl)benzamide] results in increased expression of CTSC mRNA (PMID 27188386)
- [NOG protein co-treated with Phenylmercuric Acetate co-treated with the compound co-treated with 4-(5-benzo(1,3)dioxol-5-yl-4-pyridin-2-yl-1H-imidazol-2-yl)benzamide] results in increased expression of CTSD mRNA (PMID 27188386)
- [NOG protein co-treated with Valproic Acid co-treated with the compound co-treated with 4-(5-benzo(1,3)dioxol-5-yl-4-pyridin-2-yl-1H-imidazol-2-yl)benzamide] results in increased expression of CTSH mRNA (PMID 27188386)
- [NOG protein co-treated with Phenylmercuric Acetate co-treated with the compound co-treated with 4-(5-benzo(1,3)dioxol-5-yl-4-pyridin-2-yl-1H-imidazol-2-yl)benzamide] results in increased expression of CTSL mRNA (PMID 27188386)
- [NOG protein co-treated with Valproic Acid co-treated with the compound co-treated with 4-(5-benzo(1,3)dioxol-5-yl-4-pyridin-2-yl-1H-imidazol-2-yl)benzamide] results in increased expression of CTSL mRNA (PMID 27188386)
- [NOG protein co-treated with Valproic Acid co-treated with the compound co-treated with 4-(5-benzo(1,3)dioxol-5-yl-4-pyridin-2-yl-1H-imidazol-2-yl)benzamide] results in increased expression of CTSLP8 mRNA (PMID 27188386)
- [NOG protein co-treated with Valproic Acid co-treated with the compound co-treated with 4-(5-benzo(1,3)dioxol-5-yl-4-pyridin-2-yl-1H-imidazol-2-yl)benzamide] results in decreased expression of CTSO mRNA (PMID 27188386)
- [NOG protein co-treated with Vorinostat co-treated with the compound co-treated with 4-(5-benzo(1,3)dioxol-5-yl-4-pyridin-2-yl-1H-imidazol-2-yl)benzamide] results in increased expression of CTSO mRNA (PMID 27188386)
- [NOG protein co-treated with entinostat co-treated with the compound co-treated with 4-(5-benzo(1,3)dioxol-5-yl-4-pyridin-2-yl-1H-imidazol-2-yl)benzamide] results in increased expression of CTSV mRNA (PMID 27188386)
- [NOG protein co-treated with mercuric bromide co-treated with the compound co-treated with 4-(5-benzo(1,3)dioxol-5-yl-4-pyridin-2-yl-1H-imidazol-2-yl)benzamide] results in increased expression of CTSV mRNA (PMID 27188386)
- [NOG protein co-treated with Panobinostat co-treated with the compound co-treated with 4-(5-benzo(1,3)dioxol-5-yl-4-pyridin-2-yl-1H-imidazol-2-yl)benzamide] results in increased expression of CTSV mRNA (PMID 27188386)
- [NOG protein co-treated with Phenylmercuric Acetate co-treated with the compound co-treated with 4-(5-benzo(1,3)dioxol-5-yl-4-pyridin-2-yl-1H-imidazol-2-yl)benzamide] results in increased expression of CTSV mRNA (PMID 27188386)
- [NOG protein co-treated with trichostatin A co-treated with the compound co-treated with 4-(5-benzo(1,3)dioxol-5-yl-4-pyridin-2-yl-1H-imidazol-2-yl)benzamide] results in increased expression of CTSV mRNA (PMID 27188386)
- [NOG protein co-treated with Valproic Acid co-treated with the compound co-treated with 4-(5-benzo(1,3)dioxol-5-yl-4-pyridin-2-yl-1H-imidazol-2-yl)benzamide] results in increased expression of CTSV mRNA (PMID 27188386)
- [NOG protein co-treated with trichostatin A co-treated with the compound co-treated with 4-(5-benzo(1,3)dioxol-5-yl-4-pyridin-2-yl-1H-imidazol-2-yl)benzamide] results in increased expression of CTSZ mRNA (PMID 27188386)
- [NOG protein co-treated with Phenylmercuric Acetate co-treated with the compound co-treated with 4-(5-benzo(1,3)dioxol-5-yl-4-pyridin-2-yl-1H-imidazol-2-yl)benzamide] results in increased expression of CTTN mRNA (PMID 27188386)
- [NOG protein co-treated with Vorinostat co-treated with the compound co-treated with 4-(5-benzo(1,3)dioxol-5-yl-4-pyridin-2-yl-1H-imidazol-2-yl)benzamide] results in decreased expression of CTTNBP2NL mRNA (PMID 27188386)
- [NOG protein co-treated with entinostat co-treated with the compound co-treated with 4-(5-benzo(1,3)dioxol-5-yl-4-pyridin-2-yl-1H-imidazol-2-yl)benzamide] results in decreased expression of CUL3 mRNA (PMID 27188386)
- [NOG protein co-treated with mercuric bromide co-treated with the compound co-treated with 4-(5-benzo(1,3)dioxol-5-yl-4-pyridin-2-yl-1H-imidazol-2-yl)benzamide] results in decreased expression of CUL3 mRNA (PMID 27188386)
- [NOG protein co-treated with Panobinostat co-treated with the compound co-treated with 4-(5-benzo(1,3)dioxol-5-yl-4-pyridin-2-yl-1H-imidazol-2-yl)benzamide] results in decreased expression of CUL3 mRNA (PMID 27188386)
- [NOG protein co-treated with Phenylmercuric Acetate co-treated with the compound co-treated with 4-(5-benzo(1,3)dioxol-5-yl-4-pyridin-2-yl-1H-imidazol-2-yl)benzamide] results in decreased expression of CUL3 mRNA (PMID 27188386)
- [NOG protein co-treated with trichostatin A co-treated with the compound co-treated with 4-(5-benzo(1,3)dioxol-5-yl-4-pyridin-2-yl-1H-imidazol-2-yl)benzamide] results in decreased expression of CUL3 mRNA (PMID 27188386)
- [NOG protein co-treated with Valproic Acid co-treated with the compound co-treated with 4-(5-benzo(1,3)dioxol-5-yl-4-pyridin-2-yl-1H-imidazol-2-yl)benzamide] results in decreased expression of CUL3 mRNA (PMID 27188386)
- [NOG protein co-treated with trichostatin A co-treated with the compound co-treated with 4-(5-benzo(1,3)dioxol-5-yl-4-pyridin-2-yl-1H-imidazol-2-yl)benzamide] results in decreased expression of CUL4B mRNA (PMID 27188386)
- [NOG protein co-treated with Phenylmercuric Acetate co-treated with the compound co-treated with 4-(5-benzo(1,3)dioxol-5-yl-4-pyridin-2-yl-1H-imidazol-2-yl)benzamide] results in increased expression of CUL5 mRNA (PMID 27188386)
- [NOG protein co-treated with mercuric bromide co-treated with the compound co-treated with 4-(5-benzo(1,3)dioxol-5-yl-4-pyridin-2-yl-1H-imidazol-2-yl)benzamide] results in decreased expression of CUTALP mRNA (PMID 27188386)
- [NOG protein co-treated with Phenylmercuric Acetate co-treated with the compound co-treated with 4-(5-benzo(1,3)dioxol-5-yl-4-pyridin-2-yl-1H-imidazol-2-yl)benzamide] results in decreased expression of CUTALP mRNA (PMID 27188386)
- [NOG protein co-treated with trichostatin A co-treated with the compound co-treated with 4-(5-benzo(1,3)dioxol-5-yl-4-pyridin-2-yl-1H-imidazol-2-yl)benzamide] results in decreased expression of CUX1 mRNA (PMID 27188386)
- [NOG protein co-treated with trichostatin A co-treated with the compound co-treated with 4-(5-benzo(1,3)dioxol-5-yl-4-pyridin-2-yl-1H-imidazol-2-yl)benzamide] results in decreased expression of CUX2 mRNA (PMID 27188386)
- [NOG protein co-treated with Valproic Acid co-treated with the compound co-treated with 4-(5-benzo(1,3)dioxol-5-yl-4-pyridin-2-yl-1H-imidazol-2-yl)benzamide] results in decreased expression of CUX2 mRNA (PMID 27188386)
- [NOG protein co-treated with entinostat co-treated with the compound co-treated with 4-(5-benzo(1,3)dioxol-5-yl-4-pyridin-2-yl-1H-imidazol-2-yl)benzamide] results in increased expression of CUZD1 mRNA (PMID 27188386)
- [NOG protein co-treated with p-Chloromercuribenzoic Acid co-treated with the compound co-treated with 4-(5-benzo(1,3)dioxol-5-yl-4-pyridin-2-yl-1H-imidazol-2-yl)benzamide] results in decreased expression of CUZD1 mRNA (PMID 27188386)
- [NOG protein co-treated with Phenylmercuric Acetate co-treated with the compound co-treated with 4-(5-benzo(1,3)dioxol-5-yl-4-pyridin-2-yl-1H-imidazol-2-yl)benzamide] results in increased expression of CUZD1 mRNA (PMID 27188386)
- [NOG protein co-treated with Valproic Acid co-treated with the compound co-treated with 4-(5-benzo(1,3)dioxol-5-yl-4-pyridin-2-yl-1H-imidazol-2-yl)benzamide] results in increased expression of CUZD1 mRNA (PMID 27188386)
- [NOG protein co-treated with Phenylmercuric Acetate co-treated with the compound co-treated with 4-(5-benzo(1,3)dioxol-5-yl-4-pyridin-2-yl-1H-imidazol-2-yl)benzamide] results in decreased expression of CWC22 mRNA (PMID 27188386)
- [NOG protein co-treated with trichostatin A co-treated with the compound co-treated with 4-(5-benzo(1,3)dioxol-5-yl-4-pyridin-2-yl-1H-imidazol-2-yl)benzamide] results in decreased expression of CWC22 mRNA (PMID 27188386)
- [NOG protein co-treated with Valproic Acid co-treated with the compound co-treated with 4-(5-benzo(1,3)dioxol-5-yl-4-pyridin-2-yl-1H-imidazol-2-yl)benzamide] results in decreased expression of CWC22 mRNA (PMID 27188386)
- [NOG protein co-treated with Panobinostat co-treated with the compound co-treated with 4-(5-benzo(1,3)dioxol-5-yl-4-pyridin-2-yl-1H-imidazol-2-yl)benzamide] results in increased expression of CX3CL1 mRNA (PMID 27188386)
- [NOG protein co-treated with trichostatin A co-treated with the compound co-treated with 4-(5-benzo(1,3)dioxol-5-yl-4-pyridin-2-yl-1H-imidazol-2-yl)benzamide] results in decreased expression of CXADR mRNA (PMID 27188386)
- [NOG protein co-treated with belinostat co-treated with the compound co-treated with 4-(5-benzo(1,3)dioxol-5-yl-4-pyridin-2-yl-1H-imidazol-2-yl)benzamide] results in increased expression of CXCL12 mRNA (PMID 27188386)
- [NOG protein co-treated with entinostat co-treated with the compound co-treated with 4-(5-benzo(1,3)dioxol-5-yl-4-pyridin-2-yl-1H-imidazol-2-yl)benzamide] results in increased expression of CXCL12 mRNA (PMID 27188386)
- [NOG protein co-treated with Panobinostat co-treated with the compound co-treated with 4-(5-benzo(1,3)dioxol-5-yl-4-pyridin-2-yl-1H-imidazol-2-yl)benzamide] results in increased expression of CXCL12 mRNA (PMID 27188386)
- [NOG protein co-treated with trichostatin A co-treated with the compound co-treated with 4-(5-benzo(1,3)dioxol-5-yl-4-pyridin-2-yl-1H-imidazol-2-yl)benzamide] results in increased expression of CXCL12 mRNA (PMID 27188386)
- [NOG protein co-treated with Valproic Acid co-treated with the compound co-treated with 4-(5-benzo(1,3)dioxol-5-yl-4-pyridin-2-yl-1H-imidazol-2-yl)benzamide] results in increased expression of CXCL12 mRNA (PMID 27188386)
- [NOG protein co-treated with Vorinostat co-treated with the compound co-treated with 4-(5-benzo(1,3)dioxol-5-yl-4-pyridin-2-yl-1H-imidazol-2-yl)benzamide] results in increased expression of CXCL12 mRNA (PMID 27188386)
- [NOG protein co-treated with mercuric bromide co-treated with the compound co-treated with 4-(5-benzo(1,3)dioxol-5-yl-4-pyridin-2-yl-1H-imidazol-2-yl)benzamide] results in increased expression of CXCL14 mRNA (PMID 27188386)
- [NOG protein co-treated with Panobinostat co-treated with the compound co-treated with 4-(5-benzo(1,3)dioxol-5-yl-4-pyridin-2-yl-1H-imidazol-2-yl)benzamide] results in increased expression of CXCL14 mRNA (PMID 27188386)
- [NOG protein co-treated with Phenylmercuric Acetate co-treated with the compound co-treated with 4-(5-benzo(1,3)dioxol-5-yl-4-pyridin-2-yl-1H-imidazol-2-yl)benzamide] results in increased expression of CXCL14 mRNA (PMID 27188386)
- [NOG protein co-treated with trichostatin A co-treated with the compound co-treated with 4-(5-benzo(1,3)dioxol-5-yl-4-pyridin-2-yl-1H-imidazol-2-yl)benzamide] results in increased expression of CXCL14 mRNA (PMID 27188386)
- [NOG protein co-treated with Valproic Acid co-treated with the compound co-treated with 4-(5-benzo(1,3)dioxol-5-yl-4-pyridin-2-yl-1H-imidazol-2-yl)benzamide] results in increased expression of CXCL14 mRNA (PMID 27188386)
- [NOG protein co-treated with Vorinostat co-treated with the compound co-treated with 4-(5-benzo(1,3)dioxol-5-yl-4-pyridin-2-yl-1H-imidazol-2-yl)benzamide] results in increased expression of CXCL14 mRNA (PMID 27188386)
- [NOG protein co-treated with belinostat co-treated with the compound co-treated with 4-(5-benzo(1,3)dioxol-5-yl-4-pyridin-2-yl-1H-imidazol-2-yl)benzamide] results in increased expression of CXCL5 mRNA (PMID 27188386)
- [NOG protein co-treated with entinostat co-treated with the compound co-treated with 4-(5-benzo(1,3)dioxol-5-yl-4-pyridin-2-yl-1H-imidazol-2-yl)benzamide] results in increased expression of CXCL5 mRNA (PMID 27188386)
- [NOG protein co-treated with Panobinostat co-treated with the compound co-treated with 4-(5-benzo(1,3)dioxol-5-yl-4-pyridin-2-yl-1H-imidazol-2-yl)benzamide] results in increased expression of CXCL5 mRNA (PMID 27188386)
- [NOG protein co-treated with Phenylmercuric Acetate co-treated with the compound co-treated with 4-(5-benzo(1,3)dioxol-5-yl-4-pyridin-2-yl-1H-imidazol-2-yl)benzamide] results in increased expression of CXCL5 mRNA (PMID 27188386)
- [NOG protein co-treated with Valproic Acid co-treated with the compound co-treated with 4-(5-benzo(1,3)dioxol-5-yl-4-pyridin-2-yl-1H-imidazol-2-yl)benzamide] results in increased expression of CXCL5 mRNA (PMID 27188386)
- [NOG protein co-treated with Vorinostat co-treated with the compound co-treated with 4-(5-benzo(1,3)dioxol-5-yl-4-pyridin-2-yl-1H-imidazol-2-yl)benzamide] results in increased expression of CXCL5 mRNA (PMID 27188386)
- [NOG protein co-treated with p-Chloromercuribenzoic Acid co-treated with the compound co-treated with 4-(5-benzo(1,3)dioxol-5-yl-4-pyridin-2-yl-1H-imidazol-2-yl)benzamide] results in decreased expression of CXCL6 mRNA (PMID 27188386)
- [NOG protein co-treated with Phenylmercuric Acetate co-treated with the compound co-treated with 4-(5-benzo(1,3)dioxol-5-yl-4-pyridin-2-yl-1H-imidazol-2-yl)benzamide] results in decreased expression of CXCL6 mRNA (PMID 27188386)
- [NOG protein co-treated with Valproic Acid co-treated with the compound co-treated with 4-(5-benzo(1,3)dioxol-5-yl-4-pyridin-2-yl-1H-imidazol-2-yl)benzamide] results in increased expression of CXCL6 mRNA (PMID 27188386)
- [NOG protein co-treated with p-Chloromercuribenzoic Acid co-treated with the compound co-treated with 4-(5-benzo(1,3)dioxol-5-yl-4-pyridin-2-yl-1H-imidazol-2-yl)benzamide] results in increased expression of CXCR2 mRNA (PMID 27188386)
- [NOG protein co-treated with entinostat co-treated with the compound co-treated with 4-(5-benzo(1,3)dioxol-5-yl-4-pyridin-2-yl-1H-imidazol-2-yl)benzamide] results in decreased expression of CXCR4 mRNA (PMID 27188386)
- [NOG protein co-treated with mercuric bromide co-treated with the compound co-treated with 4-(5-benzo(1,3)dioxol-5-yl-4-pyridin-2-yl-1H-imidazol-2-yl)benzamide] results in decreased expression of CXCR4 mRNA (PMID 27188386)
- [NOG protein co-treated with p-Chloromercuribenzoic Acid co-treated with the compound co-treated with 4-(5-benzo(1,3)dioxol-5-yl-4-pyridin-2-yl-1H-imidazol-2-yl)benzamide] results in decreased expression of CXCR4 mRNA (PMID 27188386)
- [NOG protein co-treated with Phenylmercuric Acetate co-treated with the compound co-treated with 4-(5-benzo(1,3)dioxol-5-yl-4-pyridin-2-yl-1H-imidazol-2-yl)benzamide] results in decreased expression of CXCR4 mRNA (PMID 27188386)
- [NOG protein co-treated with trichostatin A co-treated with the compound co-treated with 4-(5-benzo(1,3)dioxol-5-yl-4-pyridin-2-yl-1H-imidazol-2-yl)benzamide] results in decreased expression of CXCR4 mRNA (PMID 27188386)
- [NOG protein co-treated with Valproic Acid co-treated with the compound co-treated with 4-(5-benzo(1,3)dioxol-5-yl-4-pyridin-2-yl-1H-imidazol-2-yl)benzamide] results in decreased expression of CXCR4 mRNA (PMID 27188386)
- [NOG protein co-treated with Vorinostat co-treated with the compound co-treated with 4-(5-benzo(1,3)dioxol-5-yl-4-pyridin-2-yl-1H-imidazol-2-yl)benzamide] results in decreased expression of CXCR4 mRNA (PMID 27188386)
- [NOG protein co-treated with entinostat co-treated with the compound co-treated with 4-(5-benzo(1,3)dioxol-5-yl-4-pyridin-2-yl-1H-imidazol-2-yl)benzamide] results in decreased expression of CXXC4 mRNA (PMID 27188386)
- [NOG protein co-treated with entinostat co-treated with the compound co-treated with 4-(5-benzo(1,3)dioxol-5-yl-4-pyridin-2-yl-1H-imidazol-2-yl)benzamide] results in increased expression of CXXC5 mRNA (PMID 27188386)
- [NOG protein co-treated with Panobinostat co-treated with the compound co-treated with 4-(5-benzo(1,3)dioxol-5-yl-4-pyridin-2-yl-1H-imidazol-2-yl)benzamide] results in increased expression of CXXC5 mRNA (PMID 27188386)
- [NOG protein co-treated with Phenylmercuric Acetate co-treated with the compound co-treated with 4-(5-benzo(1,3)dioxol-5-yl-4-pyridin-2-yl-1H-imidazol-2-yl)benzamide] results in increased expression of CXXC5 mRNA (PMID 27188386)
- [NOG protein co-treated with trichostatin A co-treated with the compound co-treated with 4-(5-benzo(1,3)dioxol-5-yl-4-pyridin-2-yl-1H-imidazol-2-yl)benzamide] results in increased expression of CXXC5 mRNA (PMID 27188386)
- [NOG protein co-treated with Valproic Acid co-treated with the compound co-treated with 4-(5-benzo(1,3)dioxol-5-yl-4-pyridin-2-yl-1H-imidazol-2-yl)benzamide] results in increased expression of CXXC5 mRNA (PMID 27188386)
- [NOG protein co-treated with Vorinostat co-treated with the compound co-treated with 4-(5-benzo(1,3)dioxol-5-yl-4-pyridin-2-yl-1H-imidazol-2-yl)benzamide] results in increased expression of CXXC5 mRNA (PMID 27188386)
- [NOG protein co-treated with Vorinostat co-treated with the compound co-treated with 4-(5-benzo(1,3)dioxol-5-yl-4-pyridin-2-yl-1H-imidazol-2-yl)benzamide] results in decreased expression of CYAT1 mRNA (PMID 27188386)
- [NOG protein co-treated with entinostat co-treated with the compound co-treated with 4-(5-benzo(1,3)dioxol-5-yl-4-pyridin-2-yl-1H-imidazol-2-yl)benzamide] results in increased expression of CYB561 mRNA (PMID 27188386)
- [NOG protein co-treated with Valproic Acid co-treated with the compound co-treated with 4-(5-benzo(1,3)dioxol-5-yl-4-pyridin-2-yl-1H-imidazol-2-yl)benzamide] results in increased expression of CYB561 mRNA (PMID 27188386)
- [NOG protein co-treated with mercuric bromide co-treated with the compound co-treated with 4-(5-benzo(1,3)dioxol-5-yl-4-pyridin-2-yl-1H-imidazol-2-yl)benzamide] results in increased expression of CYB5A mRNA (PMID 27188386)
- [NOG protein co-treated with Phenylmercuric Acetate co-treated with the compound co-treated with 4-(5-benzo(1,3)dioxol-5-yl-4-pyridin-2-yl-1H-imidazol-2-yl)benzamide] results in increased expression of CYB5A mRNA (PMID 27188386)
- [NOG protein co-treated with trichostatin A co-treated with the compound co-treated with 4-(5-benzo(1,3)dioxol-5-yl-4-pyridin-2-yl-1H-imidazol-2-yl)benzamide] results in increased expression of CYB5A mRNA (PMID 27188386)
- [NOG protein co-treated with Valproic Acid co-treated with the compound co-treated with 4-(5-benzo(1,3)dioxol-5-yl-4-pyridin-2-yl-1H-imidazol-2-yl)benzamide] results in increased expression of CYB5A mRNA (PMID 27188386)
- [NOG protein co-treated with trichostatin A co-treated with the compound co-treated with 4-(5-benzo(1,3)dioxol-5-yl-4-pyridin-2-yl-1H-imidazol-2-yl)benzamide] results in decreased expression of CYB5B mRNA (PMID 27188386)
- [NOG protein co-treated with Phenylmercuric Acetate co-treated with the compound co-treated with 4-(5-benzo(1,3)dioxol-5-yl-4-pyridin-2-yl-1H-imidazol-2-yl)benzamide] results in increased expression of CYB5R1 mRNA (PMID 27188386)
- [NOG protein co-treated with Valproic Acid co-treated with the compound co-treated with 4-(5-benzo(1,3)dioxol-5-yl-4-pyridin-2-yl-1H-imidazol-2-yl)benzamide] results in increased expression of CYB5R4 mRNA (PMID 27188386)
- the compound inhibits the reaction [Rosiglitazone inhibits the reaction [Glucose results in increased expression of CYBA protein]] (PMID 17916771)
- [NOG protein co-treated with Phenylmercuric Acetate co-treated with the compound co-treated with 4-(5-benzo(1,3)dioxol-5-yl-4-pyridin-2-yl-1H-imidazol-2-yl)benzamide] results in increased expression of CYBRD1 mRNA (PMID 27188386)
- [NOG protein co-treated with Valproic Acid co-treated with the compound co-treated with 4-(5-benzo(1,3)dioxol-5-yl-4-pyridin-2-yl-1H-imidazol-2-yl)benzamide] results in increased expression of CYBRD1 mRNA (PMID 27188386)
- [NOG protein co-treated with Valproic Acid co-treated with the compound co-treated with 4-(5-benzo(1,3)dioxol-5-yl-4-pyridin-2-yl-1H-imidazol-2-yl)benzamide] results in increased expression of CYCS mRNA (PMID 27188386)
- [NOG protein co-treated with entinostat co-treated with the compound co-treated with 4-(5-benzo(1,3)dioxol-5-yl-4-pyridin-2-yl-1H-imidazol-2-yl)benzamide] results in decreased expression of CYFIP1 mRNA (PMID 27188386)
- [NOG protein co-treated with trichostatin A co-treated with the compound co-treated with 4-(5-benzo(1,3)dioxol-5-yl-4-pyridin-2-yl-1H-imidazol-2-yl)benzamide] results in decreased expression of CYFIP2 mRNA (PMID 27188386)
- [NOG protein co-treated with Valproic Acid co-treated with the compound co-treated with 4-(5-benzo(1,3)dioxol-5-yl-4-pyridin-2-yl-1H-imidazol-2-yl)benzamide] results in increased expression of CYGB mRNA (PMID 27188386)
- [NOG protein co-treated with Valproic Acid co-treated with the compound co-treated with 4-(5-benzo(1,3)dioxol-5-yl-4-pyridin-2-yl-1H-imidazol-2-yl)benzamide] results in increased expression of CYLD mRNA (PMID 27188386)
- [NOG protein co-treated with entinostat co-treated with the compound co-treated with 4-(5-benzo(1,3)dioxol-5-yl-4-pyridin-2-yl-1H-imidazol-2-yl)benzamide] results in increased expression of CYP1A1 mRNA (PMID 27188386)
- [NOG protein co-treated with mercuric bromide co-treated with the compound co-treated with 4-(5-benzo(1,3)dioxol-5-yl-4-pyridin-2-yl-1H-imidazol-2-yl)benzamide] results in increased expression of CYP1A1 mRNA (PMID 27188386)
- [NOG protein co-treated with Panobinostat co-treated with the compound co-treated with 4-(5-benzo(1,3)dioxol-5-yl-4-pyridin-2-yl-1H-imidazol-2-yl)benzamide] results in increased expression of CYP1A1 mRNA (PMID 27188386)
- [NOG protein co-treated with Valproic Acid co-treated with the compound co-treated with 4-(5-benzo(1,3)dioxol-5-yl-4-pyridin-2-yl-1H-imidazol-2-yl)benzamide] results in increased expression of CYP1A1 mRNA (PMID 27188386)
- [NOG protein co-treated with mercuric bromide co-treated with the compound co-treated with 4-(5-benzo(1,3)dioxol-5-yl-4-pyridin-2-yl-1H-imidazol-2-yl)benzamide] results in increased expression of CYP1B1 mRNA (PMID 27188386)
- [NOG protein co-treated with methylmercuric chloride co-treated with the compound co-treated with 4-(5-benzo(1,3)dioxol-5-yl-4-pyridin-2-yl-1H-imidazol-2-yl)benzamide] results in increased expression of CYP1B1 mRNA (PMID 27188386)
- [NOG protein co-treated with Panobinostat co-treated with the compound co-treated with 4-(5-benzo(1,3)dioxol-5-yl-4-pyridin-2-yl-1H-imidazol-2-yl)benzamide] results in increased expression of CYP1B1 mRNA (PMID 27188386)
- [NOG protein co-treated with p-Chloromercuribenzoic Acid co-treated with the compound co-treated with 4-(5-benzo(1,3)dioxol-5-yl-4-pyridin-2-yl-1H-imidazol-2-yl)benzamide] results in increased expression of CYP1B1 mRNA (PMID 27188386)
- [NOG protein co-treated with Phenylmercuric Acetate co-treated with the compound co-treated with 4-(5-benzo(1,3)dioxol-5-yl-4-pyridin-2-yl-1H-imidazol-2-yl)benzamide] results in increased expression of CYP1B1 mRNA (PMID 27188386)
- [NOG protein co-treated with trichostatin A co-treated with the compound co-treated with 4-(5-benzo(1,3)dioxol-5-yl-4-pyridin-2-yl-1H-imidazol-2-yl)benzamide] results in increased expression of CYP1B1 mRNA (PMID 27188386)
- [NOG protein co-treated with Valproic Acid co-treated with the compound co-treated with 4-(5-benzo(1,3)dioxol-5-yl-4-pyridin-2-yl-1H-imidazol-2-yl)benzamide] results in increased expression of CYP1B1 mRNA (PMID 27188386)
- [NOG protein co-treated with Vorinostat co-treated with the compound co-treated with 4-(5-benzo(1,3)dioxol-5-yl-4-pyridin-2-yl-1H-imidazol-2-yl)benzamide] results in increased expression of CYP1B1 mRNA (PMID 27188386)
- [NOG protein co-treated with entinostat co-treated with the compound co-treated with 4-(5-benzo(1,3)dioxol-5-yl-4-pyridin-2-yl-1H-imidazol-2-yl)benzamide] results in increased expression of CYP26A1 mRNA (PMID 27188386)
- [NOG protein co-treated with Phenylmercuric Acetate co-treated with the compound co-treated with 4-(5-benzo(1,3)dioxol-5-yl-4-pyridin-2-yl-1H-imidazol-2-yl)benzamide] results in decreased expression of CYP26A1 mRNA (PMID 27188386)
- [NOG protein co-treated with Valproic Acid co-treated with the compound co-treated with 4-(5-benzo(1,3)dioxol-5-yl-4-pyridin-2-yl-1H-imidazol-2-yl)benzamide] results in increased expression of CYP26A1 mRNA (PMID 27188386)
- [NOG protein co-treated with Phenylmercuric Acetate co-treated with the compound co-treated with 4-(5-benzo(1,3)dioxol-5-yl-4-pyridin-2-yl-1H-imidazol-2-yl)benzamide] results in decreased expression of CYP27C1 mRNA (PMID 27188386)
- [NOG protein co-treated with Valproic Acid co-treated with the compound co-treated with 4-(5-benzo(1,3)dioxol-5-yl-4-pyridin-2-yl-1H-imidazol-2-yl)benzamide] results in decreased expression of CYP27C1 mRNA (PMID 27188386)
- [NOG protein co-treated with entinostat co-treated with the compound co-treated with 4-(5-benzo(1,3)dioxol-5-yl-4-pyridin-2-yl-1H-imidazol-2-yl)benzamide] results in increased expression of CYP2S1 mRNA (PMID 27188386)
- [NOG protein co-treated with Valproic Acid co-treated with the compound co-treated with 4-(5-benzo(1,3)dioxol-5-yl-4-pyridin-2-yl-1H-imidazol-2-yl)benzamide] results in increased expression of CYP39A1 mRNA (PMID 27188386)

Compound: dorsomorphin (MeSH C516138)
